A KEGG ortholog group

Functional classification:
* KEGG Orthology (KO) > Brite Hierarchies > Protein families: genetic information processing > Transcription factors
* Transcription factors > Prokaryotic type > Helix-turn-helix > DeoR family

Name of this ortholog: putative DeoR family transcriptional regulator, stage III sporulation protein D
KEGG ortholog K06283
Symbol: spoIIID

Genes in model organisms:
* Bacillus subtilis subsp. subtilis 168: spoIIID

Cross-references:
* COG: COG1349
